Curated chemical-gene interactions, Comparative Toxicogenomics Database
Organism: Daphnia magna

Effects on cell and tissue processes:
- [[ammonium 2,3,3,3-tetrafluoro-2-(heptafluoropropoxy)-propanoate co-treated with perfluorooctane sulfonic acid co-treated with perfluorooctanoic acid] results in decreased tryptophan biosynthetic process] which results in decreased abundance of the compound, in Embryo, Nonmammalian (PMID 35661729)
- [perfluorooctane sulfonic acid results in decreased tryptophan biosynthetic process] which results in decreased abundance of the compound, in Embryo, Nonmammalian (PMID 35661729)

Compound: Tryptophan (MeSH D014364)
